CPD-13005 (cpd23691) in ModelSEED biochemistry

formula C24H36O31R2S4, charge -4; SMILES *[C@H]1[C@H](O)[C@@H](O)[C@H](O[C@H]2[C@H](O)[C@@H](O)[C@H](O[C@H]3[C@H](OS(=O)(=O)[O-])[C@@H](O)[C@H](O[C@H]4[C@H](O)[C@@H](OS(=O)(=O)[O-])[C@H](*)O[C@@H]4CO)O[C@@H]3COS(=O)(=O)[O-])O[C@@H]2CO)O[C@@H]1COS(=O)(=O)[O-]

Synonyms: cellulose polysulfate

MetaCyc CPD-13005

Consumed in:
- CPD-13005 <=> Sulfate + CELLULOSE (rxn17889, EC 3.1.6.7)
- 2 H2O + CPD-13005 <=> 2 Sulfate + 2 H+ + 6-O-sulfate-cellulose (rxn42875, EC 3.1.6.7)